NAD(+) biosynthesis in Pseudoalteromonas translucida (strain TAC 125)

Class: Cofactor biosynthesis

Sub-pathway: NAD(+) from deamido-NAD(+) (ammonia route)
Step 1 of 1: NH(3)-dependent NAD(+) synthetase, gene nadE (PSHAa0075), UniProt Q3IF87, EC 6.3.1.5
  deamido-NAD(+) + NH4(+) + ATP = AMP + diphosphate + NAD(+) + H(+) [RHEA:21188]
  Function: Catalyzes the ATP-dependent amidation of deamido-NAD to form NAD. Uses ammonia as a nitrogen source.
  Evidence for the pathway: by sequence model

Sub-pathway: quinolinate from iminoaspartate
Step 1 of 1: Quinolinate synthase, gene nadA (PSHAa1866), UniProt Q3IJ06, EC 2.5.1.72
  iminosuccinate + dihydroxyacetone phosphate => quinolinate + phosphate + 2 H2O + H(+) [RHEA:25888]
  Cofactors: [4Fe-4S] cluster
  Location: Cytoplasm
  Function: Catalyzes the condensation of iminoaspartate with dihydroxyacetone phosphate to form quinolinate.
  Evidence for the pathway: by sequence model
